A KEGG ortholog group

## Pathways
* PPAR signaling pathway (map03320)
* Fat digestion and absorption (map04975)
* Vitamin digestion and absorption (map04977)
* Cholesterol metabolism (map04979)
* African trypanosomiasis (map05143)
* Lipid and atherosclerosis (map05417)

## Diseases
* Familial amyloidosis (H00845)
* Hypoalphalipoproteinemia (H00930)
* Atherosclerosis (H02505)

## Functional classification
* KEGG Orthology (KO) > Brite Hierarchies > Protein families: signaling and cellular processes > Exosome
* Exosome > Exosomal proteins > Exosomal proteins of other cancer cells

This ortholog is apolipoprotein A-I.
KEGG ortholog K08757
Symbol: APOA1

## Genes in model organisms
* Homo sapiens (human): APOA1
* Mus musculus (house mouse): Apoa1
* Rattus norvegicus (rat): Apoa1
* Danio rerio (zebrafish): apoa1b, apoa1a

## Cross-references
* GO: 0008035 0120020 0034190

## References
* Obici L et al. Structure, function and amyloidogenic propensity of apolipoprotein A-I. Amyloid 13:191-205 (2006) doi:10.1080/13506120600960288
* Breslow JL et al. Isolation and characterization of cDNA clones for human apolipoprotein A-I. Proc Natl Acad Sci U S A 79:6861-5 (1982) PMID:6294659
